Pathway figure: Notch pathway effects on cytoskeletal plasticity
Paper: Notch signalling in adult neurons: a potential target for microtubule stabilization. Sara Anna Bonini, et al. Ther Adv Neurol Disord. 2013 Nov;6(6):375-385. PMC3825115, F1
Automatic matches of the figure's words to Homo sapiens gene names (unchecked): TUB, NUMB, TH
